MNXR99457: Fatty acid electroneutral transport

Reaction: Na(+) (MNXM27) [side 1] + tetracosanoate (MNXM3297) [side 1] = Na(+) (MNXM27) [side 2] + tetracosanoate (MNXM3297) [side 2]
Mass and charge balanced. Transport between compartments.
Compounds:
- Na(+) (MNXM27; chebi:29101), Na, charge 1, SMILES [Na+]
- tetracosanoate (MNXM3297; chebi:31014), C24H47O2, charge -1, SMILES CCCCCCCCCCCCCCCCCCCCCCCC(=O)[O-]

The same reaction in each source database:
- BiGG FATP8t (Fatty acid electroneutral transport): Sodium [extracellular] + Lignoceric acid [extracellular] = Sodium [cytosol] + Lignoceric acid [cytosol]
- VMH FATP8t: Sodium [cytosol] + lignocerate [cytosol] => Sodium [extracellular] + lignocerate [extracellular]
